Pathway figure: Selected areas of the glycerophospholipid pathway combining lipid and gene expression data
Paper: Impact of Intended Isocaloric Early versus Late Time‐Restricted Eating on Plasma Lipidome in Women with Overweight or Obesity: Secondary Analysis of the ChronoFast Trial. Kristof Szekely, et al. Adv Sci (Weinh). 2026 Jan;13(4). PMC12822420, F3

Caption: Selected areas of the glycerophospholipid pathway combining lipid and gene expression data. A) Upper zoomed area of the glycerophospholipid pathway. B) Lower zoomed area of the glycerophospholipid pathway. In (A) and (B): Glycerophospholipid pathway (KEGG ID: hsa00564) was identified by the lipid pathway enrichment analysis of plasma lipidome, and its full map is presented in Figure S1 (Supporting Information). The output of the lipid pathway enrichment analysis was subjected to the metaKEGG tool, and the KEGG compounds belonging to the enriched pathway were highlighted. Genes found in the SAT transcriptome dataset were directly mapped on the pathway and colored according to their log2(FC) translated to a color scale. In the color scale, red color means a positive log2(FC), i.e., the transcript was upregulated in ITRE compared to the eTRE, whereas green color means a negative log2(FC). This allowed to identify three genes coding phospholipase enzymes PLB1, PLA2G6, and PLAG4B, which were regulated differently after eTRE and lTRE interventions. Abbreviations: PLB1, phospholipase B1; PLA2G6, phospholipase A2 group VI; PLAG4B, phospholipase A2 group IVB
